Pathway figure: cAMP-PKA signaling and the filamentous growth MAP kinase pathway
Paper: Divergent Roles for cAMP–PKA Signaling in the Regulation of Filamentous Growth in Saccharomyces cerevisiae and Saccharomyces bayanus. Ömur Kayikci, et al. G3 (Bethesda). 2018 Nov;8(11):3529-3538. PMC6222581, F1
Possible Homo sapiens genes, matched automatically to the figure's text: GPHA2, CDC42, TBL1XR1, STK24, PDE1A, PDE1B, PDE1C, TPK1, PRICKLE3, PKM, PROK2, PTGR1, DDIT4, MAPK1, MAPK3, MAPK11, MAPK12, MAPK13, MAPK14, MAPK8, MAPK9, MAPK10

Caption: Filamentous growth in budding yeast. A) Upon nitrogen depletion, yeasts of the genus Saccharomyces undergo pseudohyphal differentiation in the presence of a fermentable carbon source, such as glucose. B) Flo11, a cell wall adhesin that is required for filamentous growth in S. cerevisiae is regulated in parallel by cAMP-PKA signaling and the filamentous growth MAP kinase pathway.
